MNXR97912: Fatty acid transport via diffusion

Reaction: all-cis-8,11,14,17-icosatetraenoic acid (MNXM8573) [side 1] = all-cis-8,11,14,17-icosatetraenoic acid (MNXM8573) [side 2]
Mass and charge balanced. Transport between compartments.
Compounds:
- all-cis-8,11,14,17-icosatetraenoic acid (MNXM8573; chebi:71488), C20H32O2, charge 0, SMILES CC/C=C\C/C=C\C/C=C\C/C=C\CCCCCCC(=O)O

The same reaction in each source database:
- BiGG EICOSTETt (Fatty acid transport via diffusion): Eicosatetranoic acid [cytosol] = Eicosatetranoic acid [extracellular]
- BiGG EX_eicostet_e (Eicosatetranoic acid exchange): Eicosatetranoic acid [model boundary] = Eicosatetranoic acid [extracellular]
- VMH EICOSTETt: eicosatetranoic acid [extracellular] => eicosatetranoic acid [cytosol]
- VMH HMR_9787: eicosatetranoic acid [lysosome] => eicosatetranoic acid [cytosol]
